nitarsone (III) (cpd46562) in ModelSEED biochemistry

formula C6H6AsNO4, charge 0, mass 231.039; SMILES O=[N+]([O-])c1ccc([As](O)O)cc1; InChIKey DYZPMOXUNFTAHR-UHFFFAOYSA-N

Synonyms: (4-nitrophenyl)arsonate; (4-nitrophenyl)arsonic acid

MetaCyc CPD-24364

Consumed in:
- 3 Donor-H2 + nitarsone (III) <=> 2 H2O + 3 Acceptor + (4-aminophenyl)arsonous acid (rxn59442)
- 3 NADPH + 3 H+ + nitarsone (III) => 2 H2O + 3 NADP + (4-aminophenyl)arsonous acid (rxn59464)
- O2 + Donor-H2 + nitarsone (III) <=> Arsenite + Acceptor + 4-nitrocyclohexa-2,5-dien-1-one (rxn60549)